# NUDCD2
Organism: Homo sapiens
Identifier: Q8WVJ2
Protein name: NudC domain-containing protein 2

Regulation collected from pathway and interaction resources:
- AR (Androgen receptor) regulates transcription of NUDCD2 [HTRIdb; PMID 20610535]
- E2F4 (Transcription factor E2F4) regulates transcription of NUDCD2 [HTRIdb; PMID 17531812]
- HIF1A (Hypoxia-inducible factor 1-alpha) regulates transcription of NUDCD2 [HTRIdb; PMID 19828020]
- Binding partners, no direction known: FBXO24 [HINT, IntAct, Lit-BM-17; PMID 33961781, 25036637]; NEK8 [HINT, IntAct, Lit-BM-17; PMID 32707033, 25036637, 26638075]

Intercellular roles and location: intracellular